Organism: Acinetobacter baumannii (strain SDF)

Sub-pathway: 2,5-dioxopentanoate from D-glucarate
Step 2 of 2: Probable 5-dehydro-4-deoxyglucarate dehydratase, gene ABSDF1408, UniProt B0VL04, EC 4.2.1.41
  5-dehydro-4-deoxy-D-glucarate + H(+) = 2,5-dioxopentanoate + CO2 + H2O [RHEA:24608]
  Evidence for the pathway: by sequence model

Pathway: D-glucarate degradation (carbohydrate acid metabolism) in Acinetobacter baumannii (strain SDF).
